Curated chemical-gene interactions, Comparative Toxicogenomics Database
Organism: Gallus gallus

Effects on cell and tissue processes:
- the compound results in decreased blood vessel development, in Chorioallantoic Membrane (PMID 28709945)

Compound: punicalagin (MeSH C115642)
